PTGER4 (prostaglandin E receptor 4 (subtype EP4))
Signalling relations curated in SPIKE. Organism: Homo sapiens.

Member of: Rhodopsin-alpha (family)